Study workflow
Identification of flux checkpoints in a metabolic pathway through white-box, grey-box and black-box modeling approaches. Ophélie Lo-Thong, et al. Sci Rep. 2020;10:13446. PMC7417601, F2

Study workflow. Moreno-Sanchez et al. methodology is represented in orange, whereas the methodology proposed here is represented in yellow. Boxes with a thick line indicate the experimental data used in this study; left box: the flux mentioned here refers to pathway flux titration by changing enzyme activities. The last boxes are the techniques used for a better understanding of the metabolic pathway. The five final models designed in this work are colored in black, white or grey. aSee “Complex Pathway SImulator (COPASI) metabolic networks” part.
